Ortholog: 26S proteasome regulatory subunit N9
KEGG ortholog K03039
Symbol: PSMD13, RPN9

Pathways:
- Proteasome (map03050)
- Alzheimer disease (map05010)
- Parkinson disease (map05012)
- Amyotrophic lateral sclerosis (map05014)
- Huntington disease (map05016)
- Spinocerebellar ataxia (map05017)
- Prion disease (map05020)
- Pathways of neurodegeneration - multiple diseases (map05022)
- Epstein-Barr virus infection (map05169)

Functional classification:
- KEGG Orthology (KO) > Brite Hierarchies > Protein families: genetic information processing > Proteasome
- Proteasome > Eukaryotic proteasome > Regulatory particles > PA700 (19S proteasome) > non-ATPase subunits

Genes in model organisms:
- Homo sapiens (human): PSMD13
- Mus musculus (house mouse): Psmd13
- Drosophila melanogaster (fruit fly): Rpn9
- Caenorhabditis elegans (nematode): rpn-9
- Saccharomyces cerevisiae (budding yeast): RPN9
- Arabidopsis thaliana (thale cress): AT4G19006, AT5G45620
- Rattus norvegicus (rat): Psmd13
- Danio rerio (zebrafish): psmd13
- Schizosaccharomyces pombe (fission yeast): rpn9
- Oryza sativa japonica (Japanese rice): 4324031, 4332055

References:
- Hori T et al. cDNA cloning and functional analysis of p28 (Nas6p) and p40.5 (Nas7p), two novel regulatory subunits of the 26S proteasome. Gene 216:113-22 (1998) PMID:9714768
